5 reactions in ModelSEED biochemistry, ordered through shared intermediates.

1. alpha,alpha-Trehalose:orthophosphate beta-D-glucosyltransferase (rxn01966): Phosphate + TRHL <=> D-Glucose + beta-D-Glucose 1-phosphate. EC 2.4.1.64; dG'0 1.3 +/- 0.6 kcal/mol (openTECR)
2. ATP:D-glucose 6-phosphotransferase (rxn00216): ATP + D-Glucose <=> ADP + H+ + D-glucose-6-phosphate. EC 2.7.1.1, 2.7.1.2; dG'0 -3.3 +/- 0.3 kcal/mol (openTECR)
3. alpha,alpha-Trehalose:orthophosphate beta-D-glucosyltransferase (rxn15359): Phosphate + TRHL <=> beta-D-Glucose + beta-D-Glucose 1-phosphate. EC 2.4.1.64; dG'0 1.3 +/- 0.6 kcal/mol (openTECR)
4. ATP:beta-D-glucose 6-phosphotransferase (rxn01169): ATP + beta-D-Glucose <=> ADP + H+ + beta-D-Glucose 6-phosphate. EC 2.7.1.1, 2.7.1.2; dG'0 -3.3 +/- 0.3 kcal/mol (openTECR)
5. beta-D-Glucose 1-phosphate 1,6-phosphomutase (rxn01967): beta-D-Glucose 1-phosphate <=> beta-D-Glucose 6-phosphate. EC 5.4.2.6; dG'0 -1.7 +/- 0.6 kcal/mol (openTECR)

These steps belong to the MetaCyc pathway trehalose degradation IV.
Classes: Trehalose Degradation; Sugar Degradation; Carbohydrate Degradation; Degradation/Utilization/Assimilation